Pathway figure: Immune cell migration and cytokine changes in the tumor microenvironment post-radiation
Paper: Boron neutron capture therapy combined with immunotherapy: insights from radiotherapy, BNCT-specific evidence, and future directions. Zeyuan Li, et al. Front Immunol. 2026 May 28;17(NA). PMC13253525, F1
Automatic matches of the figure's words to Homo sapiens gene names (unchecked): CCL2, LRP1, CALR, TLR4, CXCL10, CXCR3

Caption: Immune cell migration and cytokine changes in the tumor microenvironment post-radiation. Radiation activates ICD and cGAS-STING signaling pathway, both of which stimulate DCs to promote CD8+ T cells infiltration. Upon binding to their respective receptors, ATP, HMGB1, CALR and IFN-I induce immunostimulatory effects. After radiation, tumor cells upregulate neoantigen expression, along with increased MHC-I expression. In response to radiation, M2-type macrophages polarize toward an M1 phenotype, further activating immune activity. Concurrently, tumor cells develop radioresistance in response to radiation by secreting immunosuppressive cytokines, including CCL2, IL-6, IL-10 and TGF-β, to recruit immunosuppressive cells. Among these, MDSCs directly inhibit CD8+ T cells via the PD-1/PD-L1 axis, and secrete CXCL10 to recruit more MDSCs, amplifying immune suppression. Additionally, immunosuppressive cytokines drive M1-to-M2 macrophage polarization, exacerbating immune inhibition. Notably, radiation recruits both immunostimulatory and immunosuppressive cells into the TME
